# IL22RA1
Organism: Homo sapiens
Identifier: Q8N6P7
Protein name: Interleukin-22 receptor subunit alpha-1

Regulation collected from pathway and interaction resources:
1. IL22 (Interleukin-22) activates IL22RA1 [BioGRID, CellCall, CellTalkDB, DIP, DOMINO, Fantom5, Guide2Pharma, HINT, HPMR, HPRD, InnateDB, IntAct, Lit-BM-17, Ramilowski2015, SIGNOR, SPIKE, STRING, UniProt, Wang, connectomeDB2020, iTALK; PMID 5898511035029, 10875937, 11035029, 18675809, 18599299, 20462497, 29608910, 12513909, 11035, 58985, 15120653, 12941475]
2. IL20 (Interleukin-20) activates IL22RA1 [CellCall, CellTalkDB, Fantom5, Guide2Pharma, HPMR, Ramilowski2015, SIGNOR, SignaLink3, UniProt, Wang, connectomeDB2020, iTALK; PMID 12974481, 11163236, 17208301, 23331499]
3. IL24 (Interleukin-24) activates IL22RA1 [CellCall, CellTalkDB, Fantom5, Guide2Pharma, HINT, HPMR, Ramilowski2015, SignaLink3, UniProt, Wang, connectomeDB2020, iTALK; PMID 12974481, 30111632, 17208301, 23331499]
4. CUL1+RBX1+SKP1 complex inhibits IL22RA1 [SIGNOR; PMID 26171402]
5. FBXW12 (F-box/WD repeat-containing protein 12) inhibits IL22RA1 [SIGNOR; PMID 26171402]
6. Signalling regulators without a cited paper, each inhibits IL22RA1: CBL, CBLB, CBLC, PTPN6, SOCS1, SOCS2, SOCS3, SOCS4, SOCS5, SOCS7 [Wang]
7. Binding partners, no direction known: IL10RB [HPMR, Wang; PMID 11035029]; IL20RB [HINT, HPMR, InnateDB; PMID 22802649, 30111632, 15040579, 11706020]

Intercellular roles and location: cell surface, extracellular, plasma membrane, plasma membrane transmembrane, receptor, transmembrane, transmembrane predicted
SignaLink pathways: JAK/STAT